Pathway: Cell adhesion molecules
KEGG reference pathway map04514
Class: Environmental Information Processing > Signaling molecules and interaction

Cell adhesion molecules (CAMs) are (glyco)proteins expressed on the cell surface and play a critical role in a wide array of biologic processes that include hemostasis, the immune response, inflammation, embryogenesis, and development of neuronal tissue. There are four main groups: the integrin family, the immunoglobulin superfamily, selectins, and cadherins. Membrane proteins that mediate immune cell–cell interactions fall into different categories, namely those involved in antigen recognition, costimulation and cellular adhesion. Furthermore cell-cell adhesions are important for brain morphology and highly coordinated brain functions such as memory and learning. During early development of the nervous system, neurons elongate their axons towards their targets and establish and maintain synapses through formation of cell-cell adhesions. Cell-cell adhesions also underpin axon-axon contacts and link neurons with supporting schwann cells and oligodendrocytes.

## Interactions and regulation
* CD58 activates CD2.
* CLDN binds CLDN.
* OCLN binds OCLN.
* F11R binds F11R and the complex of ITGB2 + ITGAL.
* The complex of ITGB2 + ITGAL activates ICAM1.
* ICAM3 binds the complex of ITGB2 + ITGAL.
* NECTIN3 binds NECTIN1.
* CD80 activates CD28, CTLA4 and PDL1.
* CD86 activates CD28 and CTLA4.
* ICOSLG activates ICOS, CD28 and CTLA4.
* VSIR activates IGSF11.
* PDL1 activates CD80.
* MHC1 activates CD8A/CD8B and TRAV/TRBV.
* ICAM3/ICAM1/ICAM2 activates the complex of ITGB2 + ITGAL.
* F11R binds JAM2 and JAM3.
* JAM3 binds JAM2 and JAM3.
* JAM2 binds JAM2 and JAM3.
* ESAM binds ESAM.
* CDH5 binds CDH5.
* ICAM2 binds the complex of ITGB2 + ITGAL and the complex of ITGB2 + ITGAM.
* The complex of ITGB2 + ITGAM activates ICAM1.
* JAM3 binds the complex of ITGB2 + ITGAM.
* CDH2 activates CDH2.
* L1CAM binds NCAM and L1CAM.
* NCAM binds NCAM.
* CADM1 binds CADM1.
* NEGR1 binds NEGR1.
* NFASC binds the complex of CNTNAP1 + CNTN1.
* CNTN2 binds the complex of CNTNAP2 + CNTN2.
* NECTIN1 activates NECTIN1.
* CDH1 activates CDH1.
* MHC2 activates CD4 and TRAV/TRBV.
* PDL1 activates PDCD1.
* TNFRSF5 binds TNFSF5.
* PVR activates CD226 and TIGIT.
* NECTIN2 activates CD226 and TIGIT.
* NECTIN3 activates TIGIT.
* PECAM1 binds PECAM1.
* CD99 binds CD99.
* The complex of ITGA9 + ITGB1 activates VCAM1.
* VCAM1 binds the complex of ITGB7 + ITGA4.
* JAM2 binds the complex of ITGB1 + ITGA4.
* The complex of ITGB1 + ITGA4 activates VCAM1.
* LRRC4C activates NTNG1.
* LRRC4 activates NTNG2.
* LRRC4B activates PTPRF.
* MPZ binds MPZ.
* MAG binds MAG.
* CDH1 binds CDH1.
* CDH2 binds CDH2.
* PDCD1LG2 activates PDCD1.
* ALCAM binds CD6.
* TNFSF5 activates TNFRSF5.
* CD28 activates CD80.
* CD58 binds CD2.
* JAM3 binds the complex of ITGB2 + ITGAM.
* SELP binds SELPLG.
* SELPLG activates SELP and SELE.
* SELE binds GLG1.
* GLYCAM1 binds SELL.
* SELL binds MADCAM1.
* MADCAM1 binds the complex of ITGB7 + ITGA4.
* CD34 binds SELL.
* NRXN activates NLGN.
* PTPRS binds SLITRK1 group (SLITRK1, SLITRK2, SLITRK4, SLITRK5, SLITRK6).
* PTPRD binds SLITRK3.
* NECTIN2 binds NECTIN3.
* The complex of ITGB2 + ITGAL activates CD226 and ICAM3/ICAM1/ICAM2.
* ICAM3/ICAM1/ICAM2 activates the complex of ITGB2 + ITGAL.
* ICAM3/ICAM1/ICAM2 binds the complex of ITGB2 + ITGAL.
* ICAM2 binds the complex of ITGB2 + ITGAL.
* PECAM1 activates PECAM1.
* CNTN1 activates NRCAM.
* NCAM activates NCAM.
* CADM3 binds CADM3.
* PTPRM binds PTPRM.
* NFASC binds the complex of CNTNAP1 + CNTN1.
* CDH3 binds CDH3.
* PTPRC binds CD22.
* SPN binds SN.
* ICAM3/ICAM1/ICAM2 binds the complex of ITGB2 + ITGAL.
* JAML binds CXADR.
* L1CAM activates L1CAM.
* CNTN2 binds CNTN2 and L1CAM.
* CNTN2 binds the complex of CNTNAP2 + CNTN2.
* CDH4 activates CDH4.
* CDH15 binds CDH15.

## Orthologs on the map
* tumor necrosis factor receptor superfamily member 5 (TNFRSF5, CD40, K03160): human CD40
* tumor necrosis factor ligand superfamily member 5 (TNFSF5, CD40L, K03161): human CD40LG
* CD80 antigen (CD80, K05412): human CD80
* CD86 antigen (CD86, K05413): human CD86
* cadherin 1, type 1, E-cadherin (CDH1, CDHE, K05689): human CDH1
* receptor-type tyrosine-protein phosphatase mu (PTPRM, K05693) [EC 3.1.3.48]: human PTPRM
* receptor-type tyrosine-protein phosphatase F (PTPRF, LAR, K05695) [EC 3.1.3.48]: human PTPRF
* integrin alpha L (ITGAL, CD11a, K05718): human ITGAL
* integrin beta 1 (ITGB1, CD29, K05719): human ITGB1
* poliovirus receptor-related protein 1 (NECTIN1, PVRL1, K06081): human NECTIN1
* claudin (CLDN, K06087): human CLDN24, CLDN34, CLDN16, CLDN4, CLDN3, CLDN7, CLDN23, CLDN19, CLDN14, CLDN15, CLDN17, CLDN20, CLDN11, CLDN18, CLDN22, CLDN25, CLDN5, CLDN12, CLDN10, CLDN8, CLDN6, CLDN2, CLDN1, CLDN9
* occludin (OCLN, K06088): human OCLN
* junctional adhesion molecule 1 (F11R, JAM1, K06089): human F11R
* syndecan 1 (SDC1, CD138, K06257): human SDC1
* T-cell surface glycoprotein CD2 (CD2, K06449): human CD2
* T-cell surface glycoprotein CD4 (CD4, K06454): human CD4
* T-cell surface glycoprotein CD6 (CD6, K06456): human CD6
* T-cell surface glycoprotein CD8 alpha chain (CD8A, K06458): human CD8A
* T-cell surface glycoprotein CD8 beta chain (CD8B, K06459): human CD8B, CD8B2
* integrin alpha M (ITGAM, CD11b, K06461): human ITGAM
* integrin beta 2 (ITGB2, CD18, K06464): human ITGB2
* CD22 antigen (CD22, SIGLEC2, K06467): human CD22
* CD28 antigen (CD28, K06470): human CD28
* platelet/endothelial cell adhesion molecule (PECAM1, CD31, K06471): human PECAM1
* CD34 antigen (CD34, K06474): human CD34
* sialophorin (SPN, CD43, K06477): human SPN
* receptor-type tyrosine-protein phosphatase C (PTPRC, CD45, K06478) [EC 3.1.3.48]: human PTPRC
* integrin alpha 4 (ITGA4, CD49d, K06483): human ITGA4
* integrin alpha 6 (ITGA6, CD49f, K06485): human ITGA6
* intercellular adhesion molecule 3 (ICAM3, CD50, K06486): human ICAM3
* integrin alpha V (ITGAV, CD51, K06487): human ITGAV
* intercellular adhesion molecule 1 (ICAM1, CD54, K06490): human ICAM1
* neural cell adhesion molecule (NCAM, CD56, K06491): human NCAM1, NCAM2
* CD58 antigen (CD58, LFA3, K06492): human CD58
* selectin, endothelial cell (SELE, CD62E, K06494): human SELE
* selectin, lymphocyte (SELL, CD62L, K06495): human SELL
* selectin, platelet (SELP, CD62P, K06496): human SELP
* CD99 antigen (CD99, MIC2, K06520): human CD99, CD99L2
* intercellular adhesion molecule 2 (ICAM2, CD102, K06523): human ICAM2
* vascular cell adhesion molecule 1 (VCAM1, CD106, K06527): human VCAM1
* poliovirus receptor-related protein 2 (NECTIN2, PVRL2, K06531): human NECTIN2
* cadherin 5, type 2, VE-cadherin (CDH5, CD144, K06533): human CDH5
* cytotoxic T-lymphocyte-associated protein 4 (CTLA4, CD152, K06538): human CTLA4
* poliovirus receptor (PVR, NECL5, K06539): human PVR
* selectin P ligand (SELPLG, CD162, K06544): human SELPLG
* activated leukocyte cell adhesion molecule (ALCAM, CD166, K06547): human ALCAM
* sialoadhesin (SN, SIGLEC1, K06548): human SIGLEC1
* L1 cell adhesion molecule (L1CAM, CD171, K06550): human L1CAM
* CD226 antigen (CD226, DNAM1, K06567): human CD226
* integrin alpha 8 (ITGA8, K06584): human ITGA8
* integrin alpha 9 (ITGA9, K06585): human ITGA9
* integrin beta 7 (ITGB7, K06590): human ITGB7
* integrin beta 8 (ITGB8, K06591): human ITGB8
* poliovirus receptor-related protein 3 (NECTIN3, PVRL3, K06592): human NECTIN3
* programmed cell death 1 ligand 2 (PDCD1LG2, CD273, K06708): human PDCD1LG2
* inducible T-cell co-stimulator ligand (ICOSLG, ICOSL, K06710): human 102723996, ICOSLG
* inducible T-cell co-stimulator (ICOS, AILIM, K06713): human ICOS
* junctional adhesion molecule 2 (JAM2, CD322, K06735): human JAM2
* cadherin 2, type 1, N-cadherin (CDH2, CDHN, K06736): human CDH2
* programmed cell death protein 1 (PDCD1, PD1, K06744): human PDCD1
* programmed cell death 1 ligand 1 (PDL1, CD274, K06745): human CD274
* immune costimulatory protein B7-H3 (B7H3, CD276, K06746): human CD276
* immune costimulatory protein B7-H4 (B7H4, VTCN1, K06747): human VTCN1
* MHC class I antigen (MHC1, K06751): human HLA-A, HLA-B, HLA-C, HLA-E, HLA-F, HLA-G
* MHC class II antigen (MHC2, K06752): human 100507709, 100507714, 100509457, 101060835, HLA-DMA, HLA-DMB, HLA-DOA, HLA-DOB, HLA-DPA1, HLA-DPB1, HLA-DQA1, HLA-DQA2, HLA-DQB1, HLA-DQB2, HLA-DRA, HLA-DRB1, HLA-DRB3, HLA-DRB4, HLA-DRB5
* neuronal cell adhesion molecule (NRCAM, K06756): human NRCAM
* neurofascin (NFASC, K06757): human NFASC
* contactin 1 (CNTN1, K06759): human CNTN1
* contactin 2 (CNTN2, K06760): human CNTN2
* neogenin (NEO1, K06766): human NEO1
* myelin protein zero (MPZ, K06770): human MPZ, MPZL1
* myelin associated glycoprotein (MAG, GMA, K06771): human MAG
* neuronal growth regulator 1 (NEGR1, K06775): human NEGR1
* receptor-type tyrosine-protein phosphatase delta (PTPRD, K06777) [EC 3.1.3.48]: human PTPRD
* receptor-type tyrosine-protein phosphatase S (PTPRS, K06778) [EC 3.1.3.48]: human PTPRS
* mucosal vascular addressin cell adhesion molecule 1 (MADCAM1, K06779): human MADCAM1
* cell adhesion molecule 3 (CADM3, IGSF4B, K06780): human CADM3
* cell adhesion molecule 1 (CADM1, IGSF4, K06781): human CADM1
* junctional adhesion molecule 3 (JAM3, K06785): human JAM3
* endothelial cell adhesion molecule (ESAM, K06787): human ESAM
* coxsackievirus and adenovirus receptor (CXADR, CAR, K06788): human CXADR
* immunoglobulin superfamily, member 11 (IGSF11, K06791): human IGSF11
* versican core protein (VCAN, CSPG2, K06793): human VCAN
* cadherin 3, type 1, P-cadherin (CDH3, K06796): human CDH3
* cadherin 4, type 1, R-cadherin (CDH4, K06797): human CDH4
* cadherin 15, M-cadherin (CDH15, CDH3, K06809): human CDH15
* glycosylation dependent cell adhesion molecule 1 (GLYCAM1, K06815)
* Golgi apparatus protein 1 (GLG1, ESL1, K06816): human GLG1
* neurexin (NRXN, K07377): human NRXN3, NRXN1, NRXN2
* neuroligin (NLGN, K07378): human NLGN4Y, NLGN1, NLGN3, NLGN4X, NLGN2
* contactin associated protein 1 (CNTNAP1, K07379): human CNTNAP1
* contactin associated protein-like 2 (CNTNAP2, K07380): human CNTNAP2
* netrin-G1 (NTNG1, K07522): human NTNG1
* netrin-G1 ligand (LRRC4C, NGL1, K07523): human LRRC4C
* T cell receptor alpha chain V region (TRAV, K10784)
* T-cell receptor beta chain V region (TRBV, K10785)
* syndecan 2 (SDC2, CD362, K16336): human SDC2
* syndecan 3 (SDC3, K16337): human SDC3
* syndecan 4 (SDC4, K16338): human SDC4
* T-cell immunoreceptor with Ig and ITIM domains (TIGIT, K16350): human TIGIT
* netrin-G2 ligand (LRRC4, NGL2, K16351): human LRRC4
* netrin-G2 (NTNG2, K16359): human NTNG2
* netrin-G3 ligand (LRRC4B, NGL3, K16360): human LRRC4B
* V-type immunoglobulin domain-containing suppressor of T-cell activation (VSIR, VISTA, K23268): human VSIR
* SLIT and NTRK-like protein 1 (SLITRK1, K25832): human SLITRK1
* SLIT and NTRK-like protein 2 (SLITRK2, K25833): human SLITRK2
* SLIT and NTRK-like protein 3 (SLITRK3, K25834): human SLITRK3
* SLIT and NTRK-like protein 4 (SLITRK4, K25835): human SLITRK4
* SLIT and NTRK-like protein 5 (SLITRK5, K25836): human SLITRK5
* SLIT and NTRK-like protein 6 (SLITRK6, K25837): human SLITRK6
* junctional adhesion molecule-like (JAML, K28137): human JAML

## Related pathways
* Adherens junction (map04520)
* Tight junction (map04530)
* Complement and coagulation cascades (map04610)
* T cell receptor signaling pathway (map04660)
* Leukocyte transendothelial migration (map04670)

## Cross-references
* GO: 0050839

## References
* Barclay AN. Membrane proteins with immunoglobulin-like domains--a master superfamily of interaction molecules. Semin Immunol 15:215-23 (2003) doi:10.1016/S1044-5323(03)00047-2
* Sharpe AH and Freeman GJ. The B7-CD28 superfamily. Nat Rev Immunol 2:116-26 (2002) doi:10.1038/nri727
* Grewal IS and Flavell RA. CD40 and CD154 in cell-mediated immunity. Annu Rev Immunol 16:111-35 (1998) PMID:9597126
* Dardalhon V et al. CD226 is specifically expressed on the surface of Th1 cells and regulates their expansion and effector functions. J Immunol 175:1558-65 (2005) doi:10.4049/jimmunol.175.3.1558
* Montoya MC et al. Cell adhesion and polarity during immune interactions. Immunol Rev 186:68-82 (2002) doi:10.1034/j.1600-065X.2002.18607.x
* Dejana E. Endothelial cell-cell junctions: happy together. Nat Rev Mol Cell Biol 5:261-70 (2004) doi:10.1038/nrm1357
* Bazzoni G. The JAM family of junctional adhesion molecules. Curr Opin Cell Biol 15:525-30 (2003) doi:10.1016/S0955-0674(03)00104-2
* Becker BF et al. Endothelial function and hemostasis. Z Kardiol 89:160-7 (2000) doi:10.1007/PL00007320
* Elangbam CS et al. Cell adhesion molecules--update. Vet Pathol 34:61-73 (1997) PMID:9150551
* Muller WA. Leukocyte-endothelial-cell interactions in leukocyte transmigration and the inflammatory response. Trends Immunol 24:327-34 (2003) doi:10.1016/S1471-4906(03)00117-0
* Yamagata M et al. Synaptic adhesion molecules. Curr Opin Cell Biol 15:621-32 (2003) doi:10.1016/S0955-0674(03)00107-8
* Ethell IM and Pasquale EB. Molecular mechanisms of dendritic spine development and remodeling. Prog Neurobiol 75:161-205 (2005) doi:10.1016/j.pneurobio.2005.02.003
* Benson DL et al. Making memories stick: cell-adhesion molecules in synaptic plasticity. Trends Cell Biol 10:473-82 (2000) doi:10.1016/S0962-8924(00)01838-9
* Rosdahl JA et al. Protein kinase C delta (PKCdelta) is required for protein tyrosine phosphatase mu (PTPmu)-dependent neurite outgrowth. Mol Cell Neurosci 19:292-306 (2002) doi:10.1006/mcne.2001.1071
* Dunican DJ and Doherty P. The generation of localized calcium rises mediated by cell adhesion molecules and their role in neuronal growth cone motility. Mol Cell Biol Res Commun 3:255-63 (2000) doi:10.1006/mcbr.2000.0225
* Girault JA and Peles E. Development of nodes of Ranvier. Curr Opin Neurobiol 12:476-85 (2002) doi:10.1016/S0959-4388(02)00370-7
* Arroyo EJ and Scherer SS. On the molecular architecture of myelinated fibers. Histochem Cell Biol 113:1-18 (2000) doi:10.1007/s004180050001
* Salzer JL. Polarized domains of myelinated axons. Neuron 40:297-318 (2003) doi:10.1016/S0896-6273(03)00628-7
* Irie K et al. Roles and modes of action of nectins in cell-cell adhesion. Semin Cell Dev Biol 15:643-56 (2004) doi:10.1016/j.semcdb.2004.09.002
* Nakanishi H and Takai Y. Roles of nectins in cell adhesion, migration and polarization. Biol Chem 385:885-92 (2004) doi:10.1515/BC.2004.116
* Siu MK and Cheng CY. Extracellular matrix: recent advances on its role in junction dynamics in the seminiferous epithelium during spermatogenesis. Biol Reprod 71:375-91 (2004) doi:10.1095/biolreprod.104.028225
* Lee NP and Cheng CY. Adaptors, junction dynamics, and spermatogenesis. Biol Reprod 71:392-404 (2004) doi:10.1095/biolreprod.104.027268
* Inagaki M et al. Roles of cell-adhesion molecules nectin 1 and nectin 3 in ciliary body development. Development 132:1525-37 (2005) doi:10.1242/dev.01697
* Marthiens V et al. Cadherin-based cell adhesion in neuromuscular development. Biol Cell 94:315-26 (2002) doi:10.1016/S0248-4900(02)00005-9
* Krauss RS et al. Close encounters: regulation of vertebrate skeletal myogenesis by cell-cell contact. J Cell Sci 118:2355-62 (2005) doi:10.1242/jcs.02397
* PubMed ids linked to this entry: 10664064, 10798271, 10964748, 11050419, 11860281, 11910893, 12234363, 12367625, 12500939, 12810109, 14519386, 14519398, 14556710, 14690046, 15056568, 15071551, 15115723, 15551862, 15561584, 15728677, 15882774, 15923648, 16034094, 9597126, 9150551
